type III secretion protein H
KEGG ortholog K04052
Symbol: yscH, sctH

[Functional classification]
- KEGG Orthology (KO) > Brite Hierarchies > Protein families: signaling and cellular processes > Secretion system
- Secretion system > Type III secretion system > Type III secretion related proteins

[Genes in model organisms]
- Pseudomonas aeruginosa PAO1: pscH

[Cross-references]
- TC: 3.A.6.1

[References]
- Michiels T et al. Analysis of virC, an operon involved in the secretion of Yop proteins by Yersinia enterocolitica. J Bacteriol 173:4994-5009 (1991) PMID:1860816
